30S ribosomal protein S8 (rpsH, b3306, UniProt P0A7W7)

Organism: Escherichia coli K-12 MG1655
General function: translation
Specific function: One of the primary rRNA binding proteins, it binds directly to 16S rRNA central domain where it helps coordinate assembly of the platform of the 30S subunit.Protein S8 is a translational repressor protein, it controls the translation of the spc operon by binding to its mRNA.

Gene Ontology:
Function: cytosolic small ribosomal subunit; regulation of mRNA stability; regulation of translation; rRNA binding; structural constituent of ribosome; translation